Curated chemical-gene interactions, Comparative Toxicogenomics Database (part 2 of 12)
Organism: Rattus norvegicus

- [Aldicarb results in increased detection of oxidative stress] which results in decreased abundance of the compound, in Kidney (PMID 39889879)
- allyl isothiocyanate inhibits the reaction [[Doxorubicin results in increased detection of oxidative stress] which results in decreased abundance of the compound], in Heart (PMID 34635025)
- [Aluminum Chloride results in increased detection of oxidative stress] which results in decreased abundance of the compound, in Hippocampus (PMID 34663170)
- [Aluminum Chloride results in increased detection of oxidative stress] which results in decreased abundance of the compound, in Cerebral Cortex (PMID 34663170)
- andrographolide inhibits the reaction [[Lipopolysaccharides results in increased detection of oxidative stress] which results in decreased abundance of the compound], in Aorta (PMID 38229310)
- anethole inhibits the reaction [[Doxorubicin results in increased detection of oxidative stress] which results in decreased abundance of the compound], in Heart (PMID 39029857)
- anethole inhibits the reaction [[Doxorubicin results in increased detection of oxidative stress] which results in decreased abundance of the compound], in Kidney (PMID 39029857)
- Anisomycin inhibits the reaction [evodiamine inhibits the reaction [[Bortezomib results in increased detection of oxidative stress] which results in decreased abundance of the compound]], in Ganglia, Spinal, Neurons (PMID 38010754)
- Anisomycin inhibits the reaction [evodiamine inhibits the reaction [[Bortezomib results in increased detection of oxidative stress] which results in decreased abundance of the compound]], in Schwann Cells, Cell Line, Transformed (PMID 38010754)
- Arginine inhibits the reaction [[Indomethacin results in increased detection of oxidative stress] which results in decreased abundance of the compound], in Gastric Mucosa (PMID 37483153)
- [Arsenic Trioxide results in increased detection of oxidative stress] which results in decreased abundance of the compound, in Liver (PMID 38070468)
- [Arsenic Trioxide results in increased detection of oxidative stress] which results in decreased abundance of the compound, in Lung (PMID 38741475)
- astaxanthine inhibits the reaction [[lipopolysaccharide, E coli O55-B5 results in increased detection of oxidative stress] which results in decreased abundance of the compound], in Lung (PMID 39873358)
- Berberine inhibits the reaction [[Mercuric Chloride results in increased detection of oxidative stress] which results in decreased abundance of the compound], in Testis (PMID 33460233)
- Bezafibrate inhibits the reaction [[3-nitropropionic acid affects detection of oxidative stress] which results in decreased abundance of the compound], in Corpus Striatum (PMID 37116597)
- bisphenol A diglycidyl ether inhibits the reaction [7-hydroxycoumarin inhibits the reaction [[Glycerol results in increased detection of oxidative stress] which results in decreased abundance of the compound]], in Kidney (PMID 34409680)
- bisphenol A diglycidyl ether inhibits the reaction [stevioside inhibits the reaction [[Glycerol results in increased detection of oxidative stress] which results in decreased abundance of the compound]], in Kidney (PMID 32737941)
- [bisphenol A results in increased detection of oxidative stress] which results in decreased abundance of the compound, in Testis (PMID 38513920)
- [bisphenol A results in increased detection of oxidative stress] which results in decreased abundance of the compound, in Liver (PMID 39722417)
- [bisphenol A results in increased detection of oxidative stress] which results in decreased abundance of the compound, in Kidney (PMID 39722417)
- [bisphenol F results in increased detection of oxidative stress] which results in decreased abundance of the compound, in Testis (PMID 37601897)
- [Bortezomib results in increased detection of oxidative stress] which results in decreased abundance of the compound, in Ganglia, Spinal, Neurons (PMID 38010754)
- [Bortezomib results in increased detection of oxidative stress] which results in decreased abundance of the compound, in Schwann Cells, Cell Line, Transformed (PMID 38010754)
- Buspirone inhibits the reaction [[Methotrexate results in increased detection of oxidative stress] which results in decreased abundance of the compound], in Hippocampus (PMID 37341015)
- [[Cadmium Chloride results in increased abundance of Cadmium] which affects detection of oxidative stress] which results in decreased abundance of the compound, in Ovary (PMID 33280922)
- [[Cadmium Chloride results in increased abundance of Cadmium] which results in increased detection of oxidative stress] which results in decreased abundance of the compound, in Serum (PMID 29527696, 38712533)
- [[Cadmium Chloride results in increased abundance of Cadmium] which results in increased detection of oxidative stress] which results in decreased abundance of the compound, in Testis (PMID 32781062)
- [[Cadmium Chloride results in increased abundance of Cadmium] which results in increased detection of oxidative stress] which results in decreased abundance of the compound, in Lung (PMID 37819390)
- [Cadmium results in increased detection of oxidative stress] which results in decreased abundance of the compound, in Testis (PMID 32347499, 39536426)
- [Cadmium results in increased detection of oxidative stress] which results in decreased abundance of the compound, in Liver (PMID 38238535)
- [Cadmium results in increased detection of oxidative stress] which results in decreased abundance of the compound, in Kidney Tubules, Proximal, Cells, Cultured, Intracellular Space (PMID 38255838)
- [Cadmium results in increased detection of oxidative stress] which results in increased abundance of the compound, in Kidney (PMID 37224935)
- [carbendazim results in increased detection of oxidative stress] which results in decreased abundance of the compound, in Brain (PMID 35513110)
- carbidopa, levodopa drug combination inhibits the reaction [[Rotenone affects detection of oxidative stress] which results in decreased abundance of the compound], in Brain (PMID 34042043)
- [Carbon Tetrachloride results in increased detection of oxidative stress] which results in decreased abundance of the compound (PMID 37009719)
- [Carbon Tetrachloride results in increased detection of oxidative stress] which results in decreased abundance of the compound, in Liver (PMID 25852135, 39736447)
- carvacrol inhibits the reaction [[Thioacetamide results in increased detection of oxidative stress] which results in decreased abundance of the compound], in Liver (PMID 34155936)
- celastrol inhibits the reaction [[lipopolysaccharide, Escherichia coli O111 B4 results in increased detection of oxidative stress] which results in decreased abundance of the compound], in Hepatocytes (PMID 36827925)
- Chlorpyrifos promotes the reaction [[iprodione results in increased detection of oxidative stress] which results in decreased abundance of the compound], in Testis (PMID 34060014)
- [Chlorpyrifos results in increased detection of oxidative stress] which results in decreased abundance of the compound, in Testis (PMID 34060014)
- [Chlorpyrifos results in increased detection of oxidative stress] which results in decreased abundance of the compound, in Kidney (PMID 38849050)
- [chromium hexavalent ion results in increased detection of oxidative stress] which results in decreased abundance of the compound, in Liver (PMID 35024197)
- chrysin inhibits the reaction [[Cadmium results in increased detection of oxidative stress] which results in increased abundance of the compound], in Kidney (PMID 37224935)
- citronellal inhibits the reaction [[Doxorubicin results in increased detection of oxidative stress] which results in decreased abundance of the compound], in Heart (PMID 34813134)
- coenzyme Q10 inhibits the reaction [[lead acetate results in increased detection of oxidative stress] which results in decreased abundance of the compound], in Kidney (PMID 32116774)
- [[Copper Sulfate results in increased abundance of Copper] which results in increased detection of oxidative stress] which results in decreased abundance of the compound, in Cerebral Cortex (PMID 34577062)
- [Curcumin affects detection of oxidative stress] which results in decreased abundance of the compound, in Brain (PMID 34042043)
- Curcumin inhibits the reaction [[[Copper Sulfate results in increased abundance of Copper] which results in increased detection of oxidative stress] which results in decreased abundance of the compound], in Cerebral Cortex (PMID 34577062)
- Curcumin inhibits the reaction [[Lamotrigine results in increased detection of oxidative stress] which results in decreased abundance of the compound], in Uterus (PMID 38050455)
- Curcumin inhibits the reaction [[Lamotrigine results in increased detection of oxidative stress] which results in decreased abundance of the compound], in Ovary (PMID 38050455)
- Curcumin inhibits the reaction [[Rotenone affects detection of oxidative stress] which results in decreased abundance of the compound], in Brain (PMID 34042043)
- [cyantraniliprole results in increased detection of oxidative stress] which results in increased abundance of the compound, in Uterus (PMID 39848461)
- [Cyclophosphamide results in increased detection of oxidative stress] which results in decreased abundance of the compound, in Hepatic Stellate Cells, Cell Line, Transformed (PMID 38740238)
- [Cytarabine results in increased detection of oxidative stress] which results in decreased abundance of the compound, in Placenta (PMID 33225757)
- [Cytarabine results in increased detection of oxidative stress] which results in decreased abundance of the compound, in Fetus (PMID 33225757)
- dapagliflozin inhibits the reaction [[Arsenic Trioxide results in increased detection of oxidative stress] which results in decreased abundance of the compound], in Liver (PMID 38070468)
- dapagliflozin inhibits the reaction [[Doxorubicin results in increased detection of oxidative stress] which results in decreased abundance of the compound], in Heart (PMID 38997059)
- Deferoxamine inhibits the reaction [[[Copper Sulfate results in increased abundance of Copper] which results in increased detection of oxidative stress] which results in decreased abundance of the compound], in Cerebral Cortex (PMID 34577062)
- [diacerein co-treated with Fluorouracil] inhibits the reaction [[Trichloroacetic Acid results in increased detection of oxidative stress] which results in decreased abundance of the compound], in Liver (PMID 34794354)
- diacerein inhibits the reaction [[Trichloroacetic Acid results in increased detection of oxidative stress] which results in decreased abundance of the compound], in Liver (PMID 34794354)
- diallyl disulfide inhibits the reaction [[Cadmium results in increased detection of oxidative stress] which results in decreased abundance of the compound], in Testis (PMID 39536426)
- Dietary Fats promotes the reaction [[Permethrin results in increased detection of oxidative stress] which results in decreased abundance of the compound], in Heart (PMID 34224971)
- [Dietary Fats results in increased detection of oxidative stress] which results in decreased abundance of the compound, in Heart (PMID 34224971)
- [Diethylhexyl Phthalate results in increased detection of oxidative stress] which results in decreased abundance of the compound, in Kidney, Mitochondria (PMID 35510228)
- Doxorubicin inhibits the reaction [[9,10-Dimethyl-1,2-benzanthracene results in increased detection of oxidative stress] which results in decreased abundance of the compound], in Mammary Glands, Animal (PMID 39214269)
- Doxorubicin promotes the reaction [1,2-Dihydroxybenzene-3,5-Disulfonic Acid Disodium Salt inhibits the reaction [[9,10-Dimethyl-1,2-benzanthracene results in increased detection of oxidative stress] which results in decreased abundance of the compound]], in Mammary Glands, Animal (PMID 39214269)
- [Doxorubicin results in increased detection of oxidative stress] which results in decreased abundance of the compound, in Heart (PMID 34635025, 34813134, 36270296)
- [Doxorubicin results in increased detection of oxidative stress] which results in decreased abundance of the compound, in Myocytes, Cardiac, Cells, Cultured (PMID 36639017)
- [Doxorubicin results in increased detection of oxidative stress] which results in decreased abundance of the compound, in Kidney (PMID 36988379, 39029857, 39043266)
- [Doxorubicin results in increased detection of oxidative stress] which results in decreased abundance of the compound, in Myocytes, Cardiac, Cell Line (PMID 39089415)
- elaidic acid promotes the reaction [[Acrylamide results in increased detection of oxidative stress] which results in decreased abundance of the compound], in Hepatic Stellate Cells, Cell Line, Transformed (PMID 38740238)
- [elaidic acid results in increased detection of oxidative stress] which results in decreased abundance of the compound, in Hepatic Stellate Cells, Cell Line, Transformed (PMID 38740238)
- Eugenol inhibits the reaction [[Streptozocin results in increased detection of oxidative stress] which results in decreased abundance of the compound], in Testis (PMID 38047382)
- eupafolin inhibits the reaction [[[Streptozocin co-treated with Niacinamide] affects detection of oxidative stress] which results in decreased abundance of the compound], in Liver (PMID 37566541)
- evodiamine inhibits the reaction [[Bortezomib results in increased detection of oxidative stress] which results in decreased abundance of the compound], in Ganglia, Spinal, Neurons (PMID 38010754)
- evodiamine inhibits the reaction [[Bortezomib results in increased detection of oxidative stress] which results in decreased abundance of the compound], in Schwann Cells, Cell Line, Transformed (PMID 38010754)
- Farnesol inhibits the reaction [[Chlorpyrifos results in increased detection of oxidative stress] which results in decreased abundance of the compound], in Kidney (PMID 38849050)
- Fatty Acids, Omega-3 affects the reaction [[Acetaminophen results in increased detection of oxidative stress] which results in decreased abundance of the compound], in Liver (PMID 32909844)
- Febuxostat inhibits the reaction [[Thioacetamide results in increased detection of oxidative stress] which results in decreased abundance of the compound], in Liver (PMID 39489394)
- Fenofibrate inhibits the reaction [[Doxorubicin results in increased detection of oxidative stress] which results in decreased abundance of the compound], in Kidney (PMID 36988379)
- Fenofibrate promotes the reaction [Pioglitazone inhibits the reaction [[Doxorubicin results in increased detection of oxidative stress] which results in decreased abundance of the compound]], in Kidney (PMID 36988379)
- Flavonoids inhibits the reaction [[Aluminum Chloride results in increased detection of oxidative stress] which results in decreased abundance of the compound], in Hippocampus (PMID 34663170)
- Flavonoids inhibits the reaction [[Aluminum Chloride results in increased detection of oxidative stress] which results in decreased abundance of the compound], in Cerebral Cortex (PMID 34663170)
- [Fluorouracil results in increased detection of oxidative stress] which results in decreased abundance of the compound, in Intestines (PMID 34665902)
- gastrodin inhibits the reaction [[Glucose results in increased detection of oxidative stress] which results in decreased abundance of the compound], in Myocytes, Cardiac, Cell Line (PMID 33764184)
- [Glucose results in increased detection of oxidative stress] which results in decreased abundance of the compound, in Myocytes, Cardiac, Cell Line (PMID 33764184)
- Glutamic Acid inhibits the reaction [zolmitriptan inhibits the reaction [[Reserpine results in increased detection of oxidative stress] which results in decreased abundance of the compound]], in Brain (PMID 38229316)
- Glyburide promotes the reaction [[Isoproterenol results in increased detection of oxidative stress] which results in decreased abundance of the compound], in Heart (PMID 35305975)
- [Glycerol results in increased detection of oxidative stress] which results in decreased abundance of the compound, in Kidney (PMID 32737941, 34409680)
- Glycyrrhizic Acid inhibits the reaction [[Sodium Nitrite results in increased detection of oxidative stress] which results in decreased abundance of the compound], in Lung (PMID 33030083)
- Glycyrrhizic Acid inhibits the reaction [[Sodium Nitrite results in increased detection of oxidative stress] which results in decreased abundance of the compound], in Salivary Glands (PMID 33030083)
- hesperetin inhibits the reaction [[[Streptozocin co-treated with Dietary Fats] results in increased detection of oxidative stress] which results in decreased abundance of the compound], in Kidney (PMID 34922902)
- [hexafluoron results in increased detection of oxidative stress] which results in decreased abundance of the compound, in Liver (PMID 34993831)
- [hexafluoron results in increased detection of oxidative stress] which results in decreased abundance of the compound, in Kidney (PMID 34993831)
- [Histamine results in increased detection of oxidative stress] which results in decreased abundance of the compound, in Brain (PMID 38348711)
- [imidacloprid results in increased detection of oxidative stress] which results in decreased abundance of the compound, in Spleen (PMID 35398170)
- [imidacloprid results in increased detection of oxidative stress] which results in decreased abundance of the compound, in Thymus Gland (PMID 35398170)
- [Indomethacin results in increased detection of oxidative stress] which results in decreased abundance of the compound, in Gastric Mucosa (PMID 37483153)
- iprodione promotes the reaction [[Chlorpyrifos results in increased detection of oxidative stress] which results in decreased abundance of the compound], in Testis (PMID 34060014)
- [iprodione results in increased detection of oxidative stress] which results in decreased abundance of the compound, in Testis (PMID 34060014)
- [Isoflurane results in increased detection of oxidative stress] which results in decreased abundance of the compound, in Hippocampus (PMID 36000339)
- [Isoproterenol results in increased detection of oxidative stress] which results in decreased abundance of the compound, in Heart (PMID 35305975, 36414029)
- [Isoproterenol results in increased detection of oxidative stress] which results in decreased abundance of the compound, in Plasma (PMID 38439645)
- [Lamotrigine results in increased detection of oxidative stress] which results in decreased abundance of the compound, in Uterus (PMID 38050455)
- [Lamotrigine results in increased detection of oxidative stress] which results in decreased abundance of the compound, in Ovary (PMID 38050455)
- [lead acetate results in increased detection of oxidative stress] which results in decreased abundance of the compound, in Kidney (PMID 32116774)
- [lead acetate results in increased detection of oxidative stress] which results in decreased abundance of the compound, in Testis (PMID 37471654)
- [Levodopa co-treated with Carbidopa] inhibits the reaction [[Reserpine results in increased detection of oxidative stress] which results in decreased abundance of the compound], in Brain (PMID 38229316)
- [[lipopolysaccharide, E coli O55-B5 co-treated with Dimethyl Sulfoxide] results in increased detection of oxidative stress] which results in decreased abundance of the compound, in Liver (PMID 37365769)
- [lipopolysaccharide, E coli O55-B5 results in increased detection of oxidative stress] which results in decreased abundance of the compound, in Liver (PMID 37365769)
- [lipopolysaccharide, E coli O55-B5 results in increased detection of oxidative stress] which results in decreased abundance of the compound, in Lung (PMID 39873358)
- [lipopolysaccharide, Escherichia coli O111 B4 results in increased detection of oxidative stress] which results in decreased abundance of the compound, in Hepatocytes (PMID 36827925)
- [Lipopolysaccharides results in increased detection of oxidative stress] which results in decreased abundance of the compound, in Aorta (PMID 38229310)
- Lithium Chloride inhibits the reaction [citronellal inhibits the reaction [[Doxorubicin results in increased detection of oxidative stress] which results in decreased abundance of the compound]], in Heart (PMID 34813134)
- [malachite green results in increased detection of oxidative stress] which results in decreased abundance of the compound, in Frontal Lobe (PMID 37813177)
- [malachite green results in increased detection of oxidative stress] which results in decreased abundance of the compound, in Hippocampus (PMID 37813177)
- MALT1 protein inhibits the reaction [Micafungin inhibits the reaction [[Doxorubicin results in increased detection of oxidative stress] which results in decreased abundance of the compound]], in Myocytes, Cardiac, Cell Line (PMID 39089415)
- [[manganese chloride results in increased abundance of Manganese] which results in increased detection of oxidative stress] which results in decreased abundance of the compound, in Hippocampus (PMID 38129942)
- [[manganese chloride results in increased abundance of Manganese] which results in increased detection of oxidative stress] which results in decreased abundance of the compound, in Plasma (PMID 38129942)
- Melatonin inhibits the reaction [[[sodium arsenite results in increased abundance of Arsenic] which results in increased detection of oxidative stress] which results in decreased abundance of the compound], in Liver (PMID 38229313)
- [[Mercuric Chloride results in increased detection of oxidative stress] which affects glutathione metabolic process] which results in decreased abundance of the compound, in Testis (PMID 39096083)
- [Mercuric Chloride results in increased detection of oxidative stress] which results in decreased abundance of the compound, in Testis (PMID 33460233, 39096083)
- [[metanil yellow co-treated with malachite green co-treated with sudan III] results in increased detection of oxidative stress] which results in decreased abundance of the compound, in Frontal Lobe (PMID 37813177)
- [[metanil yellow co-treated with malachite green co-treated with sudan III] results in increased detection of oxidative stress] which results in decreased abundance of the compound, in Hippocampus (PMID 37813177)
- [metanil yellow results in increased detection of oxidative stress] which results in decreased abundance of the compound, in Frontal Lobe (PMID 37813177)
- [metanil yellow results in increased detection of oxidative stress] which results in decreased abundance of the compound, in Hippocampus (PMID 37813177)
- [Methionine co-treated with Betaine co-treated with Choline co-treated with Folic Acid] inhibits the reaction [[Carbon Tetrachloride results in increased detection of oxidative stress] which results in decreased abundance of the compound], in Liver (PMID 39736447)
- [Methotrexate results in increased detection of oxidative stress] which results in decreased abundance of the compound, in Hippocampus (PMID 37341015)
- [Methotrexate results in increased detection of oxidative stress] which results in decreased abundance of the compound, in Liver (PMID 33530773, 39988050)
- [Methotrexate results in increased detection of oxidative stress] which results in decreased abundance of the compound, in Kidney (PMID 33530773)
- [Methotrexate results in increased detection of oxidative stress] which results in decreased abundance of the compound, in Testis (PMID 32666843)
- [Methylmercury Compounds results in increased detection of oxidative stress] which results in decreased abundance of the compound, in Brain (PMID 35373622)
- Micafungin inhibits the reaction [[Doxorubicin results in increased detection of oxidative stress] which results in decreased abundance of the compound], in Myocytes, Cardiac, Cell Line (PMID 39089415)
- MIR186 inhibits the reaction [OIP5-AS1 inhibits the reaction [[Isoflurane results in increased detection of oxidative stress] which results in decreased abundance of the compound]], in Hippocampus (PMID 36000339)
- MIR190A inhibits the reaction [[Sevoflurane results in increased detection of oxidative stress] which results in decreased abundance of the compound], in Hippocampus (PMID 37041698)
- morin inhibits the reaction [[Cadmium results in increased detection of oxidative stress] which results in decreased abundance of the compound], in Liver (PMID 38238535)
- naringin inhibits the reaction [[Oxaliplatin results in increased detection of oxidative stress] which results in decreased abundance of the compound], in Kidney (PMID 38037725)
- naringin inhibits the reaction [[Oxaliplatin results in increased detection of oxidative stress] which results in decreased abundance of the compound], in Liver (PMID 38037725)
- NFE2L2 protein affects the reaction [gastrodin inhibits the reaction [[Glucose results in increased detection of oxidative stress] which results in decreased abundance of the compound]], in Myocytes, Cardiac, Cell Line (PMID 33764184)
- NG-Nitroarginine Methyl Ester inhibits the reaction [Arginine inhibits the reaction [[Indomethacin results in increased detection of oxidative stress] which results in decreased abundance of the compound]], in Gastric Mucosa (PMID 37483153)
- Nicorandil inhibits the reaction [[Arsenic Trioxide results in increased detection of oxidative stress] which results in decreased abundance of the compound], in Lung (PMID 38741475)
- Nicorandil inhibits the reaction [[Methotrexate results in increased detection of oxidative stress] which results in decreased abundance of the compound], in Testis (PMID 32666843)
- OIP5-AS1 inhibits the reaction [[Isoflurane results in increased detection of oxidative stress] which results in decreased abundance of the compound], in Hippocampus (PMID 36000339)
- OTUD7B protein promotes the reaction [[Doxorubicin results in increased detection of oxidative stress] which results in decreased abundance of the compound], in Myocytes, Cardiac, Cells, Cultured (PMID 36639017)
- [Oxaliplatin results in increased detection of oxidative stress] which results in decreased abundance of the compound, in Kidney (PMID 38037725)
- [Oxaliplatin results in increased detection of oxidative stress] which results in decreased abundance of the compound, in Liver (PMID 38037725)
- [Paclitaxel results in increased detection of oxidative stress] which results in decreased abundance of the compound, in Sciatic Nerve (PMID 35662665)
- [Paclitaxel results in increased detection of oxidative stress] which results in decreased abundance of the compound, in Testis (PMID 37949423)
- Paraquat promotes the reaction [[Zinc results in increased detection of oxidative stress] which results in decreased abundance of the compound], in Neostriatum (PMID 32060784)
- [Paraquat results in increased detection of oxidative stress] which results in decreased abundance of the compound, in Neostriatum (PMID 32060784)
- parthenolide inhibits the reaction [[Paclitaxel results in increased detection of oxidative stress] which results in decreased abundance of the compound], in Testis (PMID 37949423)
- p-coumaric acid inhibits the reaction [[bisphenol A results in increased detection of oxidative stress] which results in decreased abundance of the compound], in Testis (PMID 38513920)
- p-coumaric acid inhibits the reaction [[Isoproterenol results in increased detection of oxidative stress] which results in decreased abundance of the compound], in Plasma (PMID 38439645)
- Permethrin promotes the reaction [[Dietary Fats results in increased detection of oxidative stress] which results in decreased abundance of the compound], in Heart (PMID 34224971)
- [Permethrin results in increased detection of oxidative stress] which results in decreased abundance of the compound, in Heart (PMID 34224971)
- Phosphocreatine inhibits the reaction [[Doxorubicin results in increased detection of oxidative stress] which results in decreased abundance of the compound], in Kidney (PMID 39043266)
- pimagedine inhibits the reaction [[sodium arsenite results in increased detection of oxidative stress] which results in decreased abundance of the compound], in Kidney (PMID 34006163)
- pimagedine inhibits the reaction [[sodium arsenite results in increased detection of oxidative stress] which results in decreased abundance of the compound], in Liver (PMID 34006163)
- Pioglitazone inhibits the reaction [[Doxorubicin results in increased detection of oxidative stress] which results in decreased abundance of the compound], in Kidney (PMID 36988379)

Compound: Glutathione (MeSH D005978)
